Candidate Homo sapiens genes, from OCR of the figure and alias matching: LRP6, LRP5, GSK3B, CTNNB1, APC, CCND1

Caption: Wnt/β-catenin pathway in TNBC instigation. Figure adapted from the KEGG pathway (https://www.genome.jp/pathway/map05224).
Paper: Role of microRNA/lncRNA Intertwined With the Wnt/β-Catenin Axis in Regulating the Pathogenesis of Triple-Negative Breast Cancer. Xue Hu, et al. Front Pharmacol. 2022;13:814971. PMC9263262, F1
Pathway figure: MicroRNA/lncRNA Intertwined With the Wnt/Beta-Catenin Axis in Regulating the Pathogenesis of Triple-Negative Breast Cancer
